Simplified network involved in the invasive growth in haploids
Specificity of MAPK signaling towards FLO11 expression is established by crosstalk from cAMP pathway. P. K. Vinod, et al. Syst Synth Biol. 2007 Apr;1(2):99-108. PMC2533523, F1

A simplified network involved in the invasive growth in haploids. Nutrient signal activates Ras2p and Gpa2p, which binds to adenylate cyclase to signal through cAMP-PKA cascade. The signaling through cAMP-PKA cascade includes cAMP binding to PKA complex to release its catalytic subunits Tpk1/2/3p from regulatory subunit Bcy1p. Tpk2p phosphorylates Flo8 and an inhibitor Sfl1 to activate FLO11, a flocculin gene involved in invasive growth. Pde1 and Pde2 are cAMP—phosphodiesterases which hydrolysis cAMP to AMP. Tpk1/3 exerts a negative feedback by activating Pde1. Activated Ras2p can also signal through MAPK cascade to activate Kss1p (MAPK). The signaling through MAPK cascade includes Ste20 (MAPKKKK), Ste11 (MAPKKK) and Ste7 (MAPKK). The activated Kss1p activates Ste12p/Tec1p, another transcriptional activator of FLO11. Tpk1/2/3 of cAMP pathway cross-activates Ste12p/Tec1p. The pheromone signal activates GPCR system, which signals through elements of the same MAPK cascade to activate Fus3, which brings about degradation of Tec1 and activation of Ste12p. The Ste12p binds to pheromone response element (PRE), thereby helping in mating specific functions

Possible Homo sapiens genes, matched automatically to the figure's text: PRKAR1A, PRKAR2B, PRKACB, MFAP1, PRKACG, OCA2, STK24, PRKAR2A, PRKACA, SULT1E1, PRKAR1B, LRRC25, KRAS, HRAS, JKAMP, NMUR1, NRAS
